Organism: Emericella nidulans
Source: iPTMnet
Note: the organism is that of the substrates

Substrates (phosphorylation sites) (1):
- cmkB: T179 (UniProt); PMID 10988293

Enzyme: cmkC
